# polyribonucleotide:phosphate uridylyltransferase
KEGG reaction R00438

[Equation]
RNA + Orthophosphate <=> RNA + UDP

[Compounds]
- Orthophosphate (C00009, H3PO4)
- UDP (C00015, C9H14N2O12P2)
- RNA (C00046, C10H18O13P2R2(C5H8O6PR)n)

[Substrate-product pairs]
- UDP / RNA (RC02795)

[Enzymes]
- polyribonucleotide nucleotidyltransferase (EC 2.7.7.8)
